MRPS24: innate immunity interactions
Curated in InnateDB. Organism: Homo sapiens.

- APP physically associates with MRPS24 (physical association). protein array, PMID 21832049